SNAR-A14 (Homo sapiens): relations recorded in Comparative Toxicogenomics Database

SNAR-A14 is affected by benzo[a]pyrene [PMID 27901495].